Caption: Synaptic–glial interactions inhibit NPP development through GABA/Gly signaling pathways. Central glial cells (on the right, the purple) could generate GABA and glycine (Gly) via GABA transporters or glycine transporters in a Na+ dependent manner. Presynaptic neurons could release GABA and Gly into the synaptic cleft through glucose/glutamate/GABA or glucose/Gly pathways, respectively. Accumulated GABA or Gly binds to their respective receptors to generate Cl- influx. In addition, Ca²+ binding to NMDARs on postsynaptic neurons induces NMDAR-dependent long-term depression (LTD), thereby inhibiting synaptic excitability and attenuating NPP
Paper: Nociplastic pain: the prominent role of non-neuronal cells in central and peripheral sensitization. Weidong Lai, et al. Front Immunol. 2026 Jan 27;17(NA). PMC12886048, F4
Pathway figure: Synaptic–glial interactions inhibit NPP development through GABA/Gly signaling pathways
